PQQ-dependent quinoprotein dehydrogenases (SEED subsystem)

Functional roles, each with the reactions it catalyses.

Methanol dehydrogenase large subunit protein (EC 1.1.99.8)
  Pyrroloquinoline-quinone + Methanol <=> Formaldehyde + PQQH2 (rxn00847)
Quinate/shikimate dehydrogenase [Pyrroloquinoline-quinone] (EC 1.1.99.25)
  Pyrroloquinoline-quinone + Quinate => 5-Dehydroquinate + PQQH2 (rxn01364)
Glucose dehydrogenase, PQQ-dependent (EC 1.1.5.2)
  H2O [inside] + D-Glucose [inside] + Ubiquinone-8 [outside] => H+ [inside] + GLCN [inside] + Ubiquinol-8 [outside] (rxn10116)
Soluble aldose sugar dehydrogenase, PQQ-dependent (EC 1.1.5.-)
  H2O [inside] + D-Glucose [inside] + Ubiquinone-8 [outside] => H+ [inside] + GLCN [inside] + Ubiquinol-8 [outside] (rxn10116)

Class: Experimental Subsystems